3,6-anhydro-alpha-L-galactopyranosyl-(1->3)-D-galactose (cpd23870) in ModelSEED biochemistry

formula C12H20O10, charge 0, mass 324.0; SMILES OC[C@H]1O[C@@H](O)[C@H](O)[C@@H](O[C@@H]2O[C@H]3CO[C@@H]([C@@H]2O)[C@@H]3O)[C@H]1O; InChIKey JWMBOBQNPBCYER-AHBMTURSSA-N

Synonyms: neoagarobiose

MetaCyc CPD-13433

Formed in:
- H2O [inside] + ATP [inside] + 3,6-anhydro-alpha-L-galactopyranosyl-(1->3)-D-galactose [outside] => ADP [inside] + Phosphate [inside] + H+ [inside] + 3,6-anhydro-alpha-L-galactopyranosyl-(1->3)-D-galactose [inside] (rxn18530, EC 3.6.3.18)
- H2O + Agaroses <=> 3,6-anhydro-alpha-L-galactopyranosyl-(1->3)-D-galactose + neoagarotetraose (rxn22889, EC 3.2.1.81)
Consumed in:
- H2O + 3,6-anhydro-alpha-L-galactopyranosyl-(1->3)-D-galactose <=> beta D-Galactose + 3,6-anhydro-alpha-L-galactopyranose (rxn22894, EC 3.2.1.159)
- H2O + 3,6-anhydro-alpha-L-galactopyranosyl-(1->3)-D-galactose <=> Galactose + 3,6-anhydro-alpha-L-galactopyranose (rxn41483)